A KEGG module

[Reaction steps]
(1) Palmitoyl-CoA => trans-Hexadec-2-enoyl-CoA. Palmitoyl-CoA + FAD <=> trans-Hexadec-2-enoyl-CoA + FADH2 (R01279, EC 1.3.3.6, 1.3.8.7, 1.3.8.8); catalysed by acyl-CoA oxidase (ACOX1_3, POX1, K00232), acyl-CoA dehydrogenase (ACADM, acd, K00249), long-chain-acyl-CoA dehydrogenase (ACADL, K00255), acyl-CoA dehydrogenase (fadE, K06445), very long chain acyl-CoA dehydrogenase (ACADVL, K09479). Genes: human ACOX1, ACOX3, ACADM, ACADL, ACADVL; budding yeast POX1; Arabidopsis ACX3, ACX6, ACX5, AT3G06690, ACX4, ACX1, ACX2, IBR3; E. coli fadE.
(2) trans-Hexadec-2-enoyl-CoA => (S)-3-Hydroxyhexadecanoyl-CoA. (S)-3-Hydroxyhexadecanoyl-CoA <=> trans-Hexadec-2-enoyl-CoA + H2O (R04738, EC 4.2.1.17, 4.2.1.74); catalysed by enoyl-CoA hydratase (paaF, echA, K01692), 3-hydroxyacyl-CoA dehydrogenase / enoyl-CoA hydratase / 3-hydroxybutyryl-CoA epimerase (fadJ, K01782), 3-hydroxyacyl-CoA dehydrogenase / enoyl-CoA hydratase / 3-hydroxybutyryl-CoA epimerase / enoyl-CoA isomerase (fadB, K01825), enoyl-CoA hydratase (ECHS1, K07511), enoyl-CoA hydratase / 3-hydroxyacyl-CoA dehydrogenase / 3,2-trans-enoyl-CoA isomerase (EHHADH, K07514), enoyl-CoA hydratase / long-chain 3-hydroxyacyl-CoA dehydrogenase (HADHA, K07515), enoyl-CoA hydratase/3-hydroxyacyl-CoA dehydrogenase (MFP2, K10527), enoyl-CoA hydratase (fadB, K13767). Genes: human ECHS1, EHHADH, HADHA; Arabidopsis ECHIA, MFP2, AIM1; E. coli paaF, fadJ, fadB.
(3) (S)-3-Hydroxyhexadecanoyl-CoA => 3-Oxopalmitoyl-CoA. (S)-3-Hydroxyhexadecanoyl-CoA + NAD+ <=> 3-Oxopalmitoyl-CoA + NADH + H+ (R04737, EC 1.1.1.211, 1.1.1.35); catalysed by 3-hydroxyacyl-CoA dehydrogenase (HADH, K00022), 3-hydroxyacyl-CoA dehydrogenase / enoyl-CoA hydratase / 3-hydroxybutyryl-CoA epimerase (fadJ, K01782), 3-hydroxyacyl-CoA dehydrogenase / enoyl-CoA hydratase / 3-hydroxybutyryl-CoA epimerase / enoyl-CoA isomerase (fadB, K01825), enoyl-CoA hydratase / 3-hydroxyacyl-CoA dehydrogenase / 3,2-trans-enoyl-CoA isomerase (EHHADH, K07514), enoyl-CoA hydratase / long-chain 3-hydroxyacyl-CoA dehydrogenase (HADHA, K07515), 3-hydroxyacyl-CoA dehydrogenase (fadN, K07516), enoyl-CoA hydratase/3-hydroxyacyl-CoA dehydrogenase (MFP2, K10527). Genes: human HADH, EHHADH, HADHA; Arabidopsis MFP2, AIM1; E. coli fadJ, fadB.
(4) 3-Oxopalmitoyl-CoA => Tetradecanoyl-CoA + Acetyl-CoA. Tetradecanoyl-CoA + Acetyl-CoA <=> CoA + 3-Oxopalmitoyl-CoA (R03991, EC 2.3.1.155, 2.3.1.16); catalysed by acetyl-CoA acyltransferase (fadA, fadI, K00632), acetyl-CoA acyltransferase 2 (ACAA2, K07508), acetyl-CoA acyltransferase (HADHB, K07509), acetyl-CoA acyltransferase 1 (ACAA1, POT1, K07513). Genes: human ACAA2, HADHB, ACAA1; budding yeast POT1; Arabidopsis PKT4, PKT3, KAT5; E. coli fadI, fadA.
(5) Tetradecanoyl-CoA => trans-Tetradec-2-enoyl-CoA. Tetradecanoyl-CoA + FAD <=> trans-Tetradec-2-enoyl-CoA + FADH2 (R03990, EC 1.3.3.6, 1.3.8.7, 1.3.8.8); catalysed by acyl-CoA oxidase (ACOX1_3, POX1, K00232), acyl-CoA dehydrogenase (ACADM, acd, K00249), long-chain-acyl-CoA dehydrogenase (ACADL, K00255), acyl-CoA dehydrogenase (fadE, K06445), very long chain acyl-CoA dehydrogenase (ACADVL, K09479). Genes: human ACOX1, ACOX3, ACADM, ACADL, ACADVL; budding yeast POX1; Arabidopsis ACX3, ACX6, ACX5, AT3G06690, ACX4, ACX1, ACX2, IBR3; E. coli fadE.
(6) trans-Tetradec-2-enoyl-CoA => (S)-3-Hydroxytetradecanoyl-CoA. (S)-3-Hydroxytetradecanoyl-CoA <=> trans-Tetradec-2-enoyl-CoA + H2O (R04740, EC 4.2.1.17, 4.2.1.74); catalysed by enoyl-CoA hydratase (paaF, echA, K01692), 3-hydroxyacyl-CoA dehydrogenase / enoyl-CoA hydratase / 3-hydroxybutyryl-CoA epimerase (fadJ, K01782), 3-hydroxyacyl-CoA dehydrogenase / enoyl-CoA hydratase / 3-hydroxybutyryl-CoA epimerase / enoyl-CoA isomerase (fadB, K01825), enoyl-CoA hydratase (ECHS1, K07511), enoyl-CoA hydratase / 3-hydroxyacyl-CoA dehydrogenase / 3,2-trans-enoyl-CoA isomerase (EHHADH, K07514), enoyl-CoA hydratase / long-chain 3-hydroxyacyl-CoA dehydrogenase (HADHA, K07515), enoyl-CoA hydratase/3-hydroxyacyl-CoA dehydrogenase (MFP2, K10527), enoyl-CoA hydratase (fadB, K13767). Genes: human ECHS1, EHHADH, HADHA; Arabidopsis ECHIA, MFP2, AIM1; E. coli paaF, fadJ, fadB.
(7) (S)-3-Hydroxytetradecanoyl-CoA => 3-Oxotetradecanoyl-CoA. (S)-3-Hydroxytetradecanoyl-CoA + NAD+ <=> 3-Oxotetradecanoyl-CoA + NADH (R04739, EC 1.1.1.211, 1.1.1.35); catalysed by 3-hydroxyacyl-CoA dehydrogenase (HADH, K00022), 3-hydroxyacyl-CoA dehydrogenase / enoyl-CoA hydratase / 3-hydroxybutyryl-CoA epimerase (fadJ, K01782), 3-hydroxyacyl-CoA dehydrogenase / enoyl-CoA hydratase / 3-hydroxybutyryl-CoA epimerase / enoyl-CoA isomerase (fadB, K01825), enoyl-CoA hydratase / 3-hydroxyacyl-CoA dehydrogenase / 3,2-trans-enoyl-CoA isomerase (EHHADH, K07514), enoyl-CoA hydratase / long-chain 3-hydroxyacyl-CoA dehydrogenase (HADHA, K07515), 3-hydroxyacyl-CoA dehydrogenase (fadN, K07516), enoyl-CoA hydratase/3-hydroxyacyl-CoA dehydrogenase (MFP2, K10527). Genes: human HADH, EHHADH, HADHA; Arabidopsis MFP2, AIM1; E. coli fadJ, fadB.
(8) 3-Oxotetradecanoyl-CoA => Lauroyl-CoA + Acetyl-CoA. Lauroyl-CoA + Acetyl-CoA <=> CoA + 3-Oxotetradecanoyl-CoA (R03858, EC 2.3.1.16); catalysed by acetyl-CoA acyltransferase (fadA, fadI, K00632), acetyl-CoA acyltransferase 2 (ACAA2, K07508), acetyl-CoA acyltransferase (HADHB, K07509), acetyl-CoA acyltransferase 1 (ACAA1, POT1, K07513). Genes: human ACAA2, HADHB, ACAA1; budding yeast POT1; Arabidopsis PKT4, PKT3, KAT5; E. coli fadI, fadA.
(9) Lauroyl-CoA => 2-trans-Dodecenoyl-CoA. Lauroyl-CoA + FAD <=> 2-trans-Dodecenoyl-CoA + FADH2 (R03857, EC 1.3.3.6, 1.3.8.7, 1.3.8.8); catalysed by acyl-CoA oxidase (ACOX1_3, POX1, K00232), acyl-CoA dehydrogenase (ACADM, acd, K00249), long-chain-acyl-CoA dehydrogenase (ACADL, K00255), acyl-CoA dehydrogenase (fadE, K06445). Genes: human ACOX1, ACOX3, ACADM, ACADL; budding yeast POX1; Arabidopsis ACX3, ACX6, ACX5, AT3G06690, ACX4, ACX1, ACX2, IBR3; E. coli fadE.
(10) 2-trans-Dodecenoyl-CoA => (S)-3-Hydroxydodecanoyl-CoA. (S)-3-Hydroxydodecanoyl-CoA <=> 2-trans-Dodecenoyl-CoA + H2O (R04170, EC 4.2.1.17, 4.2.1.74); catalysed by enoyl-CoA hydratase (paaF, echA, K01692), 3-hydroxyacyl-CoA dehydrogenase / enoyl-CoA hydratase / 3-hydroxybutyryl-CoA epimerase (fadJ, K01782), 3-hydroxyacyl-CoA dehydrogenase / enoyl-CoA hydratase / 3-hydroxybutyryl-CoA epimerase / enoyl-CoA isomerase (fadB, K01825), enoyl-CoA hydratase (ECHS1, K07511), enoyl-CoA hydratase / 3-hydroxyacyl-CoA dehydrogenase / 3,2-trans-enoyl-CoA isomerase (EHHADH, K07514), enoyl-CoA hydratase / long-chain 3-hydroxyacyl-CoA dehydrogenase (HADHA, K07515), enoyl-CoA hydratase/3-hydroxyacyl-CoA dehydrogenase (MFP2, K10527), enoyl-CoA hydratase (fadB, K13767). Genes: human ECHS1, EHHADH, HADHA; Arabidopsis ECHIA, MFP2, AIM1; E. coli paaF, fadJ, fadB.
(11) (S)-3-Hydroxydodecanoyl-CoA => 3-Oxododecanoyl-CoA. (S)-3-Hydroxydodecanoyl-CoA + NAD+ <=> 3-Oxododecanoyl-CoA + NADH + H+ (R04741, EC 1.1.1.211, 1.1.1.35); catalysed by 3-hydroxyacyl-CoA dehydrogenase (HADH, K00022), 3-hydroxyacyl-CoA dehydrogenase / enoyl-CoA hydratase / 3-hydroxybutyryl-CoA epimerase (fadJ, K01782), 3-hydroxyacyl-CoA dehydrogenase / enoyl-CoA hydratase / 3-hydroxybutyryl-CoA epimerase / enoyl-CoA isomerase (fadB, K01825), enoyl-CoA hydratase / 3-hydroxyacyl-CoA dehydrogenase / 3,2-trans-enoyl-CoA isomerase (EHHADH, K07514), enoyl-CoA hydratase / long-chain 3-hydroxyacyl-CoA dehydrogenase (HADHA, K07515), 3-hydroxyacyl-CoA dehydrogenase (fadN, K07516), enoyl-CoA hydratase/3-hydroxyacyl-CoA dehydrogenase (MFP2, K10527). Genes: human HADH, EHHADH, HADHA; Arabidopsis MFP2, AIM1; E. coli fadJ, fadB.
(12) 3-Oxododecanoyl-CoA => Decanoyl-CoA + Acetyl-CoA. Decanoyl-CoA + Acetyl-CoA <=> CoA + 3-Oxododecanoyl-CoA (R04742, EC 2.3.1.16); catalysed by acetyl-CoA acyltransferase (fadA, fadI, K00632), acetyl-CoA acyltransferase 2 (ACAA2, K07508), acetyl-CoA acyltransferase (HADHB, K07509), acetyl-CoA acyltransferase 1 (ACAA1, POT1, K07513). Genes: human ACAA2, HADHB, ACAA1; budding yeast POT1; Arabidopsis PKT4, PKT3, KAT5; E. coli fadI, fadA.
(13) Decanoyl-CoA => trans-Dec-2-enoyl-CoA. Decanoyl-CoA + FAD <=> trans-Dec-2-enoyl-CoA + FADH2 (R04754, EC 1.3.3.6, 1.3.8.7, 1.3.8.8); catalysed by acyl-CoA oxidase (ACOX1_3, POX1, K00232), acyl-CoA dehydrogenase (ACADM, acd, K00249), long-chain-acyl-CoA dehydrogenase (ACADL, K00255), acyl-CoA dehydrogenase (fadE, K06445). Genes: human ACOX1, ACOX3, ACADM, ACADL; budding yeast POX1; Arabidopsis ACX3, ACX6, ACX5, AT3G06690, ACX4, ACX1, ACX2, IBR3; E. coli fadE.
(14) trans-Dec-2-enoyl-CoA => (S)-Hydroxydecanoyl-CoA. (S)-Hydroxydecanoyl-CoA <=> trans-Dec-2-enoyl-CoA + H2O (R04744, EC 4.2.1.17, 4.2.1.74); catalysed by enoyl-CoA hydratase (paaF, echA, K01692), 3-hydroxyacyl-CoA dehydrogenase / enoyl-CoA hydratase / 3-hydroxybutyryl-CoA epimerase (fadJ, K01782), 3-hydroxyacyl-CoA dehydrogenase / enoyl-CoA hydratase / 3-hydroxybutyryl-CoA epimerase / enoyl-CoA isomerase (fadB, K01825), enoyl-CoA hydratase (ECHS1, K07511), enoyl-CoA hydratase / 3-hydroxyacyl-CoA dehydrogenase / 3,2-trans-enoyl-CoA isomerase (EHHADH, K07514), enoyl-CoA hydratase / long-chain 3-hydroxyacyl-CoA dehydrogenase (HADHA, K07515), enoyl-CoA hydratase/3-hydroxyacyl-CoA dehydrogenase (MFP2, K10527), enoyl-CoA hydratase (fadB, K13767). Genes: human ECHS1, EHHADH, HADHA; Arabidopsis ECHIA, MFP2, AIM1; E. coli paaF, fadJ, fadB.
(15) (S)-Hydroxydecanoyl-CoA => 3-Oxodecanoyl-CoA. (S)-Hydroxydecanoyl-CoA + NAD+ <=> 3-Oxodecanoyl-CoA + NADH + H+ (R04743, EC 1.1.1.211, 1.1.1.35); catalysed by 3-hydroxyacyl-CoA dehydrogenase (HADH, K00022), enoyl-CoA hydratase / 3-hydroxyacyl-CoA dehydrogenase / 3,2-trans-enoyl-CoA isomerase (EHHADH, K07514), enoyl-CoA hydratase / long-chain 3-hydroxyacyl-CoA dehydrogenase (HADHA, K07515), 3-hydroxyacyl-CoA dehydrogenase (fadN, K07516), enoyl-CoA hydratase/3-hydroxyacyl-CoA dehydrogenase (MFP2, K10527). Genes: human HADH, EHHADH, HADHA; Arabidopsis MFP2, AIM1.
(16) 3-Oxodecanoyl-CoA => Octanoyl-CoA + Acetyl-CoA. Octanoyl-CoA + Acetyl-CoA <=> CoA + 3-Oxodecanoyl-CoA (R03778, EC 2.3.1.16); catalysed by acetyl-CoA acyltransferase (fadA, fadI, K00632), acetyl-CoA acyltransferase 2 (ACAA2, K07508), acetyl-CoA acyltransferase (HADHB, K07509), acetyl-CoA acyltransferase 1 (ACAA1, POT1, K07513). Genes: human ACAA2, HADHB, ACAA1; budding yeast POT1; Arabidopsis PKT4, PKT3, KAT5; E. coli fadI, fadA.
(17) Octanoyl-CoA => trans-Oct-2-enoyl-CoA. Octanoyl-CoA + FAD <=> trans-Oct-2-enoyl-CoA + FADH2 (R03777, EC 1.3.3.6, 1.3.8.7, 1.3.8.8); catalysed by acyl-CoA oxidase (ACOX1_3, POX1, K00232), acyl-CoA dehydrogenase (ACADM, acd, K00249), long-chain-acyl-CoA dehydrogenase (ACADL, K00255), acyl-CoA dehydrogenase (fadE, K06445). Genes: human ACOX1, ACOX3, ACADM, ACADL; budding yeast POX1; Arabidopsis ACX3, ACX6, ACX5, AT3G06690, ACX4, ACX1, ACX2, IBR3; E. coli fadE.
(18) trans-Oct-2-enoyl-CoA => (S)-3-Hydroxyoctanoyl-CoA. (S)-3-Hydroxyoctanoyl-CoA <=> trans-Oct-2-enoyl-CoA + H2O (R04746, EC 4.2.1.17, 4.2.1.74); catalysed by enoyl-CoA hydratase (paaF, echA, K01692), 3-hydroxyacyl-CoA dehydrogenase / enoyl-CoA hydratase / 3-hydroxybutyryl-CoA epimerase (fadJ, K01782), 3-hydroxyacyl-CoA dehydrogenase / enoyl-CoA hydratase / 3-hydroxybutyryl-CoA epimerase / enoyl-CoA isomerase (fadB, K01825), enoyl-CoA hydratase (ECHS1, K07511), enoyl-CoA hydratase / 3-hydroxyacyl-CoA dehydrogenase / 3,2-trans-enoyl-CoA isomerase (EHHADH, K07514), enoyl-CoA hydratase / long-chain 3-hydroxyacyl-CoA dehydrogenase (HADHA, K07515), enoyl-CoA hydratase/3-hydroxyacyl-CoA dehydrogenase (MFP2, K10527), enoyl-CoA hydratase (fadB, K13767). Genes: human ECHS1, EHHADH, HADHA; Arabidopsis ECHIA, MFP2, AIM1; E. coli paaF, fadJ, fadB.
(19) (S)-3-Hydroxyoctanoyl-CoA => 3-Oxooctanoyl-CoA. (S)-3-Hydroxyoctanoyl-CoA + NAD+ <=> 3-Oxooctanoyl-CoA + NADH + H+ (R04745, EC 1.1.1.211, 1.1.1.35); catalysed by 3-hydroxyacyl-CoA dehydrogenase (HADH, K00022), 3-hydroxyacyl-CoA dehydrogenase / enoyl-CoA hydratase / 3-hydroxybutyryl-CoA epimerase (fadJ, K01782), 3-hydroxyacyl-CoA dehydrogenase / enoyl-CoA hydratase / 3-hydroxybutyryl-CoA epimerase / enoyl-CoA isomerase (fadB, K01825), enoyl-CoA hydratase / 3-hydroxyacyl-CoA dehydrogenase / 3,2-trans-enoyl-CoA isomerase (EHHADH, K07514), enoyl-CoA hydratase / long-chain 3-hydroxyacyl-CoA dehydrogenase (HADHA, K07515), 3-hydroxyacyl-CoA dehydrogenase (fadN, K07516), enoyl-CoA hydratase/3-hydroxyacyl-CoA dehydrogenase (MFP2, K10527). Genes: human HADH, EHHADH, HADHA; Arabidopsis MFP2, AIM1; E. coli fadJ, fadB.
(20) 3-Oxooctanoyl-CoA => Hexanoyl-CoA + Acetyl-CoA. Hexanoyl-CoA + Acetyl-CoA <=> CoA + 3-Oxooctanoyl-CoA (R04747, EC 2.3.1.16); catalysed by acetyl-CoA acyltransferase (fadA, fadI, K00632), acetyl-CoA acyltransferase 2 (ACAA2, K07508), acetyl-CoA acyltransferase (HADHB, K07509), acetyl-CoA acyltransferase 1 (ACAA1, POT1, K07513). Genes: human ACAA2, HADHB, ACAA1; budding yeast POT1; Arabidopsis PKT4, PKT3, KAT5; E. coli fadI, fadA.
(21) Hexanoyl-CoA => trans-Hex-2-enoyl-CoA. Hexanoyl-CoA + FAD <=> trans-Hex-2-enoyl-CoA + FADH2 (R04751, EC 1.3.3.6, 1.3.8.1, 1.3.8.5); catalysed by acyl-CoA oxidase (ACOX1_3, POX1, K00232), acyl-CoA dehydrogenase (ACADM, acd, K00249), long-chain-acyl-CoA dehydrogenase (ACADL, K00255), acyl-CoA dehydrogenase (fadE, K06445). Genes: human ACOX1, ACOX3, ACADM, ACADL; budding yeast POX1; Arabidopsis ACX3, ACX6, ACX5, AT3G06690, ACX4, ACX1, ACX2, IBR3; E. coli fadE.
(22) trans-Hex-2-enoyl-CoA => (S)-Hydroxyhexanoyl-CoA. (S)-Hydroxyhexanoyl-CoA <=> trans-Hex-2-enoyl-CoA + H2O (R04749, EC 4.2.1.17, 4.2.1.74); catalysed by enoyl-CoA hydratase (paaF, echA, K01692), 3-hydroxyacyl-CoA dehydrogenase / enoyl-CoA hydratase / 3-hydroxybutyryl-CoA epimerase (fadJ, K01782), 3-hydroxyacyl-CoA dehydrogenase / enoyl-CoA hydratase / 3-hydroxybutyryl-CoA epimerase / enoyl-CoA isomerase (fadB, K01825), enoyl-CoA hydratase (ECHS1, K07511), enoyl-CoA hydratase / 3-hydroxyacyl-CoA dehydrogenase / 3,2-trans-enoyl-CoA isomerase (EHHADH, K07514), enoyl-CoA hydratase / long-chain 3-hydroxyacyl-CoA dehydrogenase (HADHA, K07515), enoyl-CoA hydratase/3-hydroxyacyl-CoA dehydrogenase (MFP2, K10527). Genes: human ECHS1, EHHADH, HADHA; Arabidopsis ECHIA, MFP2, AIM1; E. coli paaF, fadJ, fadB.
(23) (S)-Hydroxyhexanoyl-CoA => 3-Oxohexanoyl-CoA. (S)-Hydroxyhexanoyl-CoA + NAD+ <=> 3-Oxohexanoyl-CoA + NADH + H+ (R04748, EC 1.1.1.211, 1.1.1.35); catalysed by 3-hydroxyacyl-CoA dehydrogenase (HADH, K00022), 3-hydroxyacyl-CoA dehydrogenase / enoyl-CoA hydratase / 3-hydroxybutyryl-CoA epimerase (fadJ, K01782), 3-hydroxyacyl-CoA dehydrogenase / enoyl-CoA hydratase / 3-hydroxybutyryl-CoA epimerase / enoyl-CoA isomerase (fadB, K01825), enoyl-CoA hydratase / 3-hydroxyacyl-CoA dehydrogenase / 3,2-trans-enoyl-CoA isomerase (EHHADH, K07514), enoyl-CoA hydratase / long-chain 3-hydroxyacyl-CoA dehydrogenase (HADHA, K07515), 3-hydroxyacyl-CoA dehydrogenase (fadN, K07516), enoyl-CoA hydratase/3-hydroxyacyl-CoA dehydrogenase (MFP2, K10527). Genes: human HADH, EHHADH, HADHA; Arabidopsis MFP2, AIM1; E. coli fadJ, fadB.
(24) 3-Oxohexanoyl-CoA => Butanoyl-CoA + Acetyl-CoA. Acetyl-CoA + Butanoyl-CoA <=> CoA + 3-Oxohexanoyl-CoA (R01177, EC 2.3.1.16, 2.3.1.9); catalysed by acetyl-CoA acyltransferase (fadA, fadI, K00632), acetyl-CoA acyltransferase 2 (ACAA2, K07508), acetyl-CoA acyltransferase (HADHB, K07509), acetyl-CoA acyltransferase 1 (ACAA1, POT1, K07513). Genes: human ACAA2, HADHB, ACAA1; budding yeast POT1; Arabidopsis PKT4, PKT3, KAT5; E. coli fadI, fadA.
(25) Butanoyl-CoA => Crotonoyl-CoA. Butanoyl-CoA + FAD <=> FADH2 + Crotonoyl-CoA (R01175, EC 1.3.3.6, 1.3.8.1, 1.3.8.7); catalysed by acyl-CoA oxidase (ACOX1_3, POX1, K00232), acyl-CoA dehydrogenase (ACADM, acd, K00249), acyl-CoA dehydrogenase (fadE, K06445). Genes: human ACOX1, ACOX3, ACADM; budding yeast POX1; Arabidopsis ACX3, ACX6, ACX5, AT3G06690, ACX4, ACX1, ACX2, IBR3; E. coli fadE.
(26) Crotonoyl-CoA => (S)-3-Hydroxybutanoyl-CoA. (S)-3-Hydroxybutanoyl-CoA <=> Crotonoyl-CoA + H2O (R03026, EC 4.2.1.150, 4.2.1.17); catalysed by enoyl-CoA hydratase (paaF, echA, K01692), 3-hydroxyacyl-CoA dehydrogenase / enoyl-CoA hydratase / 3-hydroxybutyryl-CoA epimerase (fadJ, K01782), 3-hydroxyacyl-CoA dehydrogenase / enoyl-CoA hydratase / 3-hydroxybutyryl-CoA epimerase / enoyl-CoA isomerase (fadB, K01825), enoyl-CoA hydratase (ECHS1, K07511), enoyl-CoA hydratase / 3-hydroxyacyl-CoA dehydrogenase / 3,2-trans-enoyl-CoA isomerase (EHHADH, K07514), enoyl-CoA hydratase / long-chain 3-hydroxyacyl-CoA dehydrogenase (HADHA, K07515), enoyl-CoA hydratase/3-hydroxyacyl-CoA dehydrogenase (MFP2, K10527), enoyl-CoA hydratase (fadB, K13767). Genes: human ECHS1, EHHADH, HADHA; Arabidopsis ECHIA, MFP2, AIM1; E. coli paaF, fadJ, fadB.
(27) (S)-3-Hydroxybutanoyl-CoA => Acetoacetyl-CoA. (S)-3-Hydroxybutanoyl-CoA + NAD+ <=> Acetoacetyl-CoA + NADH + H+ (R01975, EC 1.1.1.35); catalysed by 3-hydroxyacyl-CoA dehydrogenase (HADH, K00022), 3-hydroxyacyl-CoA dehydrogenase / enoyl-CoA hydratase / 3-hydroxybutyryl-CoA epimerase (fadJ, K01782), 3-hydroxyacyl-CoA dehydrogenase / enoyl-CoA hydratase / 3-hydroxybutyryl-CoA epimerase / enoyl-CoA isomerase (fadB, K01825), enoyl-CoA hydratase / 3-hydroxyacyl-CoA dehydrogenase / 3,2-trans-enoyl-CoA isomerase (EHHADH, K07514), 3-hydroxyacyl-CoA dehydrogenase (fadN, K07516), enoyl-CoA hydratase/3-hydroxyacyl-CoA dehydrogenase (MFP2, K10527). Genes: human HADH, EHHADH; Arabidopsis MFP2, AIM1; E. coli fadJ, fadB.
(28) Acetoacetyl-CoA => Acetyl-CoA. 2 Acetyl-CoA <=> CoA + Acetoacetyl-CoA (R00238, EC 2.3.1.16, 2.3.1.9); catalysed by acetyl-CoA acyltransferase (fadA, fadI, K00632), acetyl-CoA acyltransferase 2 (ACAA2, K07508), acetyl-CoA acyltransferase (HADHB, K07509), acetyl-CoA acyltransferase 1 (ACAA1, POT1, K07513). Genes: human ACAA2, HADHB, ACAA1; budding yeast POT1; Arabidopsis PKT4, PKT3, KAT5; E. coli fadI, fadA.

[Required orthologs, block by block]
(1) acyl-CoA oxidase (ACOX1_3, POX1, K00232) or acyl-CoA dehydrogenase (ACADM, acd, K00249) or long-chain-acyl-CoA dehydrogenase (ACADL, K00255) or acyl-CoA dehydrogenase (fadE, K06445) or very long chain acyl-CoA dehydrogenase (ACADVL, K09479)
(2) [[enoyl-CoA hydratase (paaF, echA, K01692) or enoyl-CoA hydratase (ECHS1, K07511) or enoyl-CoA hydratase (fadB, K13767)], then [3-hydroxyacyl-CoA dehydrogenase (HADH, K00022) or 3-hydroxyacyl-CoA dehydrogenase (fadN, K07516)]] or 3-hydroxyacyl-CoA dehydrogenase / enoyl-CoA hydratase / 3-hydroxybutyryl-CoA epimerase / enoyl-CoA isomerase (fadB, K01825) or 3-hydroxyacyl-CoA dehydrogenase / enoyl-CoA hydratase / 3-hydroxybutyryl-CoA epimerase (fadJ, K01782) or enoyl-CoA hydratase / 3-hydroxyacyl-CoA dehydrogenase / 3,2-trans-enoyl-CoA isomerase (EHHADH, K07514) or enoyl-CoA hydratase / long-chain 3-hydroxyacyl-CoA dehydrogenase (HADHA, K07515) or enoyl-CoA hydratase/3-hydroxyacyl-CoA dehydrogenase (MFP2, K10527)
(3) acetyl-CoA acyltransferase (fadA, fadI, K00632) or acetyl-CoA acyltransferase 2 (ACAA2, K07508) or acetyl-CoA acyltransferase (HADHB, K07509) or acetyl-CoA acyltransferase 1 (ACAA1, POT1, K07513)

[Logical definition]
(K00232,K00249,K00255,K06445,K09479) (((K01692,K07511,K13767) (K00022,K07516)),K01825,K01782,K07514,K07515,K10527) (K00632,K07508,K07509,K07513)

[Organisms with the complete set]
* 4781 genomes: Bacteria 3677, Animals 817, Plants 179, Fungi 57, Other 26, Protists 25
* Including Homo sapiens (human), Mus musculus (house mouse), Drosophila melanogaster (fruit fly), Caenorhabditis elegans (nematode), Arabidopsis thaliana (thale cress), Escherichia coli K-12 MG1655

Name of this module: beta-Oxidation
KEGG module M00087
Class: Pathway modules > Lipid metabolism > Fatty acid metabolism

[Pathways]
* Fatty acid degradation (map00071)
* Metabolic pathways (map01100)
* Fatty acid metabolism (map01212)

[Reaction modules]
* RM018  Beta oxidation in acyl-CoA degradation
